(Salicyl)adenylate + Peptidyl-carrier protein <=> AMP + Salicyl-[peptidyl-carrier protein]
KEGG reaction R12804

Equation:
(Salicyl)adenylate + Peptidyl-carrier protein <=> AMP + Salicyl-[peptidyl-carrier protein]

Compounds:
* AMP (C00020, C10H14N5O7P)
* Peptidyl-carrier protein (C21097, HSR)
* (Salicyl)adenylate (C22233, C17H18N5O9P)
* Salicyl-[peptidyl-carrier protein] (C22394, C7H5O2SR)

Enzymes:
* salicylate---[aryl-carrier protein] ligase (EC 6.2.1.61)

Comment:
* the second step of two-step reaction (see R12805, R12640+R12804)

Cross-references:
* RHEA: 46711
